Amitriptyline
KEGG drug group DG00934

[Class]
* Neuropsychiatric agent
* DG01730  Non-selective monoamine reuptake inhibitor
* DG01728  Tricyclic antidepressant
* Metabolizing enzyme substrate
* DG01892  CYP1A2 substrate
* DG01639  CYP2C19 substrate
* DG01644  CYP2D6 substrate
* DG01633  CYP3A/CYP3A4 substrate
* DG02913  CYP3A4 substrate

[Members]
* D07448  Amitriptyline (INN)
* D00809  Amitriptyline hydrochloride (JP19/USP)  <JP/US>

[Comment]
* ATC code: N06AA09
